Drug: Potassium gluconate (JAN/USP)
KEGG drug D01298
Also called: Gluconsan-K (TN)

Properties
* Formula: C6H11O7. K
* Exact mass: 234.0142
* Mol weight: 234.25

Efficacy
* Supplement (potassium)

Class
* Gastrointestinal agent
* DG02017  Potassium

Classification
* Anatomical Therapeutic Chemical (ATC) classification > A ALIMENTARY TRACT AND METABOLISM > A12 MINERAL SUPPLEMENTS > A12B POTASSIUM > A12BA Potassium > A12BA05 Potassium gluconate
* USP drug classification > Electrolytes/Minerals/Metals/Vitamins > Electrolyte/Mineral Replacement > Potassium
* Therapeutic category of drugs in Japan > 3  Agents affecting metabolism > 32  Nutrients, tonics > 322  Mineral preparations > 3229  Others
* Drug groups > Gastrointestinal agent > DG02017  Potassium

Comment
* Therapeutic category: 3229
* ATC code: A12BA05
* Product: D01298<JP>

Cross-references
* CAS: 299-27-4
* PubChem: 7848361
* ChEBI: 32032
* LigandBox: D01298
* NIKKAJI: J5.466F
